This diagram illustrates the contrasting roles of FXR and TGR5 signaling pathways in CCA
Metabolic collusion driving immune evasion in cholangiocarcinoma: unmasking the dual control of the immuno-metabolic microenvironment. Jingnan Xue, et al. Front Immunol. 2025 Nov 28;16(NA). PMC12698618, F6

This diagram illustrates the contrasting roles of FXR and TGR5 signaling pathways in CCA. On the left, FXR signaling is shown as a tumor suppressor pathway. Bile acids activate FXR, which binds to the FXR complex in the CCA cell. This activation inhibits pro-inflammatory signaling and reduces the pro-proliferative IL-6 pathway, leading to decreased cell proliferation, migration, and a reduced carcinogenic potential. The net effect of FXR activation is the suppression of tumor progression and metastasis. On the right, TGR5 signaling acts as a tumor promoter. Bile acids activate TGR5 and upregulate the GPBAR1 receptor on the CCA cell, which stimulates increased cell proliferation, migration, and enhanced resistance to apoptosis (cell death). The overall effect of TGR5 activation is the promotion of tumor growth and immune evasion within the TME. CCA, Cholangiocarcinoma; TME, tumor microenvironment; OCA, Obeticholic Acid; FXR, Farnesoid X Receptor
